Caption: Simplified schematic diagram of the biosynthesis of the main specialized metabolites stored or secreted by C. miniata floral cells. Major pathway names are shown in blue and key enzymes characterized in the present study in red; stored or secreted anthocyanins, carotenoids, and terpenes are on a red, yellow and gray background, respectively. Metabolic routes are projected onto the subcellular localizations of the enzymes either characterized in the present study or referred to in other studies. Solid arrows indicate established biochemical reactions. Dotted arrows indicate hypothetical reactions. A single arrow does not necessarily represent a single enzymatic conversion. Arrow thickness indicates the relative content of metabolic flux at the bifurcation. MVA, mevalonate; IPP, isopentenyl pyrophosphate; DMAPP, dimethylallyl diphosphate; IDI, isopentenyl diphosphate isomerase; FPPS, farnesyl diphosphate synthase; FPP, farnesyl diphosphate; MEP, 2-c-methylerythritol 4-phosphate; G3P, glyceraldehyde 3-phosphate; GPPS, geranyl diphosphate synthase; GPP, geranyl diphosphate; GGPPS, geranylgeranyl diphosphate synthase; GGPP, geranylgeranyl diphosphate; TPS, terpene synthase; BCH, carotenoid β-hydroxylase; LUT, carotene ε-monooxygenase; MHO, 6-methyl-5-hepten-2-one; LCYB, lycopene β-cyclase; LCYE, lycopene ε-cyclase; CCD, carotenoid cleavage dioxygenase; PEP, phosphoenolpyruvate; E4P, erythrose 4-phosphate; CHS, chalcone synthase; CHI, chalcone isomerase; F3H, flavanone 3-hydroxylase; F3′H, flavonoid 3′-hydroxylase; F3′5′H, flavonoid 3′,5′-hydroxylase; DFR, dihydroflavonol 4-reductase; ANS, anthocyanidin synthase; 3GT, flavonoid 3-O-glucosyltransferase.
Paper: The biochemical and molecular investigation of flower color and scent sheds lights on further genetic modification of ornamental traits in Clivia miniata. Yueqing Li, et al. Hortic Res. 2022;9:uhac114. PMC9343915, F7
Pathway figure: Biochemical and molecular investigation of flower color and scent sheds lights on further genetic modification of ornamental traits in Clivia miniata
